Munz2009_Zombi_ImpulsiveKilling (BioModels MODEL1008060000)

This is the basic SZR model with impulsive killing described in the article:
When zombies attack!: Mathematical modelling of an outbreak of zombie infection (Infectious Disease Modelling Research Progress 2009, in: J.M. Tchuenche and C. Chiyaka, eds, pp133-150).
P. Munz, I. Hudea, J. Imad and R.J. Smith?, in Infectious Disease Modelling Research Progress 2009, chapter 4, pp 133-150. Editors: Jean Michel Tchuenche and C. Chiyaka; Nova Science Publishers, Inc., NY, USA. ISBN: 978-1-60741-347-9
Abstract:
Zombies are a popular figure in pop culture/entertainment and they are usually portrayed as being brought about through an outbreak or epidemic. Consequently, we model a zombie attack, using biological assumptions based on popular zombie movies. We introduce a basic model for zombie infection, determine equilibria and their stability, and illustrate the outcome with numerical solutions. We then refine the model to introduce a latent period of zombification, whereby humans are infected, but not infectious, before becoming undead. We then modify the model to include the effects of possible quarantine or a cure. Finally, we examine the impact of regular, impulsive reductions in the number of zombies and derive conditions under which eradication can occur. We show that only quick, aggressive attacks can stave off the doomsday scenario: the collapse of society as zombies overtake us all.
The impulsive attacks are modelled using an event, zombie_eradiction . The killing counter n gives the number of eradications and event fires until the killing ratio times the killing counter reaches 1.
Originally created by libAntimony v1.4 (using libSBML 3.4.1)

Compartments: environment (size 1)

Species
- Susceptible: symbol S
- Zombie: symbol Z; initial 1
- Removed: symbol R; initial 0

Reactions
1. birth: (nothing) => Susceptible
   rate = p
2. death: Susceptible => Removed
   rate = delta * S
3. infection: Susceptible => Zombie
   rate = beta * S * Z
4. resurrection: Removed => Zombie
   rate = zeta * R
5. destruction: Zombie => Removed
   modifier: Susceptible (raises the rate)
   rate = alpha * S * Z

Rules and equations
- p = S * delta

Parameters
N (starting Population) = 500 individuals(thousands); delta = 0.0001 per day; beta = 0.0055 per day per thousand individuals; zeta = 0.09 per day; alpha = 0.0075 per day per thousand individuals; n (number of kills) = 0; k (kill ratio) = 0.25; tau (kill intervall) = 2.5 days

Initial assignments
- S = N

Events
- zombie_eradication: when time >= (n + 1) * tau and k * (n + 1) <= 1, set Z = Z * (1 - k * (n + 1)), n = n + 1